superpathway of N-acetylneuraminate degradation (MetaCyc pathway)

24 reactions in ModelSEED biochemistry, ordered through shared intermediates.

1. 2-Phospho-D-glycerate <=> H2O + Phosphoenolpyruvate
  2-phospho-D-glycerate hydro-lyase (phosphoenolpyruvate-forming), rxn00459; EC 4.2.1.11; dG'0 -0.8 +/- 0.3 kcal/mol (openTECR)
2. H2O + ATP + Pyruvate <=> Phosphate + AMP + Phosphoenolpyruvate + 2 H+
  ATP:pyruvate,water phosphotransferase, rxn00147; EC 2.7.9.2; dG'0 -2.5 +/- 0.0 kcal/mol (openTECR)
3. ATP + Pyruvate <=> ADP + Phosphoenolpyruvate + H+
  ATP:pyruvate 2-O-phosphotransferase, rxn00148; EC 2.7.1.40; dG'0 4.7 +/- 1.1 kcal/mol (openTECR)
4. NAD + Ethanol <=> NADH + H+ + Acetaldehyde
  ethanol:NAD+ oxidoreductase, rxn00543; EC 1.1.1.1, 1.1.1.71; dG'0 4.6 +/- 2.1 kcal/mol (openTECR)
5. NAD + CoA + Acetaldehyde <=> NADH + Acetyl-CoA + H+
  acetaldehyde:NAD+ oxidoreductase (CoA-acetylating), rxn00171; EC 1.2.1.10; dG'0 -4.9 +/- 0.6 kcal/mol (openTECR)
6. Acetyl-CoA + Formate <=> CoA + Pyruvate
  Acetyl-CoA:formate C-acetyltransferase, rxn00157; EC 2.3.1.54; dG'0 4.0 +/- 0.0 kcal/mol (openTECR)
7. Neu5Ac <=> Pyruvate + N-acetyl-beta-D-mannosamine
  sialic aldolase, rxn19038; EC 4.1.3.3; dG'0 1.7 +/- 0.4 kcal/mol (openTECR)
8. ATP + N-acetyl-beta-D-mannosamine <=> ADP + H+ + N-Acetylmannosamine 6-phosphate
  NANK-RXN.c, rxn20272; EC 2.7.1.60; dG'0 -1.9 +/- 0.8 kcal/mol (eQuilibrator)
9. N-Acetyl-D-glucosamine 6-phosphate <=> N-Acetylmannosamine 6-phosphate
  N-Acetyl-D-glucosamine 6-phosphate 2-epimerase, rxn01506; EC 5.1.3.9; dG'0 0.5 +/- 0.0 kcal/mol (openTECR)
10. ATP + N-Acetyl-D-mannosamine <=> ADP + H+ + N-Acetylmannosamine 6-phosphate
  ATP:N-acyl-D-mannosamine 6-phosphotransferase, rxn01951; EC 2.7.1.60
11. 2-Phospho-D-glycerate <=> 3-Phosphoglycerate
  2-Phospho-D-glycerate 2,3-phosphomutase, rxn01106; EC 5.4.2.1, 5.4.2.11, 5.4.2.12; dG'0 -1.4 +/- 0.2 kcal/mol (openTECR)
12. ATP + 3-Phosphoglycerate <=> ADP + 1,3-Bisphospho-D-glycerate
  ATP:3-phospho-D-glycerate 1-phosphotransferase, rxn01100; EC 2.7.2.3; dG'0 4.9 +/- 0.3 kcal/mol (openTECR)
13. NAD + Phosphate + Glyceraldehyde3-phosphate <=> NADH + H+ + 1,3-Bisphospho-D-glycerate
  D-glyceraldehyde-3-phosphate:NAD+ oxidoreductase (phosphorylating), rxn00781; EC 1.2.1.12, 1.2.1.59; dG'0 0.5 +/- 0.6 kcal/mol (openTECR)
14. H2O + N-Acetyl-D-glucosamine 6-phosphate <=> Acetate + D-Glucosamine phosphate
  N-Acetyl-D-glucosamine-6-phosphate amidohydrolase, rxn01484; EC 3.5.1.25
15. ATP + Acetate <=> ADP + Acetylphosphate
  ATP:acetate phosphotransferase, rxn00225; EC 2.7.2.1, 2.7.2.15; dG'0 3.2 +/- 0.4 kcal/mol (openTECR)
16. Phosphate + Acetyl-CoA <=> CoA + Acetylphosphate
  acetyl-CoA:phosphate acetyltransferase, rxn00173; EC 2.3.1.8; dG'0 2.9 +/- 0.2 kcal/mol (openTECR)
17. H2O + alpha-D-glucosamine 6-phosphate <=> NH3 + beta-D-Fructose 6-phosphate
  unnamed reaction, rxn40734; EC 3.5.99.6; dG'0 1.2 +/- 0.0 kcal/mol (openTECR)
18. ATP + beta-D-Fructose 6-phosphate <=> ADP + H+ + beta-D-Fructose 1,6-bisphosphate
  ATP:D-fructose-6-phosphate 1-phosphotransferase, rxn15493; EC 2.7.1.11; dG'0 -4.7 +/- 0.7 kcal/mol (openTECR)
19. beta-D-Fructose 1,6-bisphosphate <=> Glycerone-phosphate + Glyceraldehyde3-phosphate
  beta-D-fructose-1,6-bisphosphate D-glyceraldehyde-3-phosphate-lyase (glycerone-phosphate-forming), rxn15116; EC 4.1.2.13; dG'0 5.6 +/- 0.5 kcal/mol (openTECR)
20. Glyceraldehyde3-phosphate <=> Glycerone-phosphate
  D-glyceraldehyde-3-phosphate aldose-ketose-isomerase, rxn00747; EC 5.3.1.1; dG'0 -1.9 +/- 0.1 kcal/mol (openTECR)
21. Phosphate + AMP + 2 H+ => H2O + ATP + Pyruvate
  unnamed reaction, rxn41481; EC 2.7.9.2; dG'0 -286.3 +/- 1.5 kcal/mol (dGPredictor)
22. ADP + H+ => ATP + Pyruvate
  unnamed reaction, rxn47178; dG'0 -293.0 +/- 1.5 kcal/mol (dGPredictor)
23. H2O + D-Glucosamine phosphate <=> NH3 + beta-D-Fructose 6-phosphate
  D-glucosamine-6-phosphate aminohydrolase (ketol isomerizing), rxn15061; EC 3.5.99.6; dG'0 1.2 +/- 0.0 kcal/mol (openTECR)
24. H2O + beta-D-Fructose 1,6-bisphosphate <=> Phosphate + beta-D-Fructose 6-phosphate
  beta-D-Fructose 1,6-bisphosphate 1-phosphohydrolase, rxn15494; EC 3.1.3.11; dG'0 -2.7 +/- 1.1 kcal/mol (openTECR)

Classes: Carboxylate Degradation; Degradation/Utilization/Assimilation

Contains: acetaldehyde biosynthesis I; acetate and ATP formation from acetyl-CoA I; ethanol degradation I; glycolysis II (from fructose 6-phosphate); N-acetylglucosamine degradation I; N-acetylneuraminate and N-acetylmannosamine degradation I; N-acetylneuraminate and N-acetylmannosamine degradation II; pyruvate fermentation to acetate IV; pyruvate fermentation to ethanol I; superpathway of N-acetylglucosamine, N-acetylmannosamine and N-acetylneuraminate degradation